Asl (MGI:MGI:88084)
GO-CAM causal activity model. Organism: Mus musculus.

Annotated activities:
- Asl acts causally upstream of or within post-embryonic development [mutant phenotype: PMID 12559843]
- Asl acts causally upstream of or within ammonia assimilation cycle [mutant phenotype: PMID 12559843]
- Asl acts causally upstream of or within amino acid metabolic process [mutant phenotype: PMID 12559843]
- Asl acts causally upstream of or within locomotory behavior [mutant phenotype: PMID 12559843]